Pathway: glycolysis
Organism: Ignicoccus hospitalis (strain KIN4/I / DSM 18386 / JCM 14125)

Class: Carbohydrate degradation

Sub-pathway: pyruvate from D-glyceraldehyde 3-phosphate
Step 3 of 5: 2,3-bisphosphoglycerate-independent phosphoglycerate mutase, gene apgM (Igni_1374), UniProt A8AC98, EC 5.4.2.12
  (2R)-2-phosphoglycerate = (2R)-3-phosphoglycerate [RHEA:15901]
  Function: Catalyzes the interconversion of 2-phosphoglycerate and 3-phosphoglycerate.
  Evidence for the pathway: by sequence model
